pathway: Fatty acid biosynthesis

ModelSEED model template for Gram-negative bacteria, version 7. Each reaction is followed by the functional roles that bring it into a model.

NADH + 2 H+ + But-2-enoyl-[acyl-carrier protein] => NAD + Butyryl-ACP (rxn05322; conditional)
  requires: Enoyl-[acyl-carrier-protein] reductase [NADH] (EC 1.3.1.9) OR Enoyl-[acyl-carrier-protein] reductase [FMN, NADH] (EC 1.3.1.9), FabK => refractory to triclosan OR Enoyl-[acyl-carrier-protein] reductase [NADH] (EC 1.3.1.9), FabV => refractory to triclosan OR Enoyl-[acyl-carrier-protein] reductase of FASI (EC 1.3.1.9)
NADH + 2 H+ + (2E)-Tetradecenoyl-[acp] => NAD + Myristoyl-ACP (rxn05323; conditional)
  requires: Enoyl-[acyl-carrier-protein] reductase [NADH] (EC 1.3.1.9) OR Enoyl-[acyl-carrier-protein] reductase [FMN, NADH] (EC 1.3.1.9), FabK => refractory to triclosan OR Enoyl-[acyl-carrier-protein] reductase [NADH] (EC 1.3.1.9), FabV => refractory to triclosan OR Enoyl-[acyl-carrier-protein] reductase of FASI (EC 1.3.1.9)
NADH + 2 H+ + (2E)-Dodecenoyl-[acp] => NAD + Dodecanoyl-ACP (rxn05324; conditional)
  requires: Enoyl-[acyl-carrier-protein] reductase [NADH] (EC 1.3.1.9) OR Enoyl-[acyl-carrier-protein] reductase [FMN, NADH] (EC 1.3.1.9), FabK => refractory to triclosan OR Enoyl-[acyl-carrier-protein] reductase [NADH] (EC 1.3.1.9), FabV => refractory to triclosan OR Enoyl-[acyl-carrier-protein] reductase of FASI (EC 1.3.1.9)
NADH + H+ + (2E)-Octenoyl-[acp] => NAD + Octanoyl-ACP (rxn05325; conditional)
  requires: Enoyl-[acyl-carrier-protein] reductase [NADH] (EC 1.3.1.9) OR Enoyl-[acyl-carrier-protein] reductase [FMN, NADH] (EC 1.3.1.9), FabK => refractory to triclosan OR Enoyl-[acyl-carrier-protein] reductase [NADH] (EC 1.3.1.9), FabV => refractory to triclosan OR Enoyl-[acyl-carrier-protein] reductase of FASI (EC 1.3.1.9)
NADH + H+ + (2E)-Hexenoyl-[acp] => NAD + Hexanoyl-ACP (rxn05326; conditional)
  requires: Enoyl-[acyl-carrier-protein] reductase [NADH] (EC 1.3.1.9) OR Enoyl-[acyl-carrier-protein] reductase [FMN, NADH] (EC 1.3.1.9), FabK => refractory to triclosan OR Enoyl-[acyl-carrier-protein] reductase [NADH] (EC 1.3.1.9), FabV => refractory to triclosan OR Enoyl-[acyl-carrier-protein] reductase of FASI (EC 1.3.1.9)
NADH + 2 H+ + (2E)-Decenoyl-[acp] => NAD + Decanoyl-ACP (rxn05327; conditional)
  requires: Enoyl-[acyl-carrier-protein] reductase [NADH] (EC 1.3.1.9) OR Enoyl-[acyl-carrier-protein] reductase [FMN, NADH] (EC 1.3.1.9), FabK => refractory to triclosan OR Enoyl-[acyl-carrier-protein] reductase [NADH] (EC 1.3.1.9), FabV => refractory to triclosan OR Enoyl-[acyl-carrier-protein] reductase of FASI (EC 1.3.1.9)
(2E)-Decenoyl-[acp] <=> cis-3-Decenoyl-[acyl-carrier protein] (rxn07455; conditional)
  requires: 3-hydroxyacyl-[acyl-carrier-protein] dehydratase, FabA form (EC 4.2.1.59) OR 3-hydroxyacyl-[acyl-carrier-protein] dehydratase, FabA form (EC 4.2.1.59) @ Trans-2-decenoyl-[acyl-carrier-protein] isomerase (EC 5.3.3.14) OR trans-2-decenoyl-[acyl-carrier protein] isomerase (EC 5.3.3.14)
NADH + H+ + (2E)-Hexadecenoyl-[acp] => NAD + hexadecanoyl-acp (rxn05328; conditional)
  requires: Enoyl-[acyl-carrier-protein] reductase [NADH] (EC 1.3.1.9) OR Enoyl-[acyl-carrier-protein] reductase [FMN, NADH] (EC 1.3.1.9), FabK => refractory to triclosan OR Enoyl-[acyl-carrier-protein] reductase [NADH] (EC 1.3.1.9), FabV => refractory to triclosan OR Enoyl-[acyl-carrier-protein] reductase of FASI (EC 1.3.1.9)
(R)-3-Hydroxybutanoyl-[acyl-carrier protein] <=> H2O + But-2-enoyl-[acyl-carrier protein] (rxn05329; conditional)
  requires: 3-hydroxyacyl-[acyl-carrier-protein] dehydratase, FabA form (EC 4.2.1.59) OR 3-hydroxyacyl-[acyl-carrier-protein] dehydratase, FabZ form (EC 4.2.1.59)
D-3-Hydroxyhexanoyl-[acp] <=> H2O + (2E)-Hexenoyl-[acp] (rxn05330; conditional)
  requires: 3-hydroxyacyl-[acyl-carrier-protein] dehydratase, FabA form (EC 4.2.1.59) OR 3-hydroxyacyl-[acyl-carrier-protein] dehydratase, FabZ form (EC 4.2.1.59)
D-3-Hydroxydodecanoyl-[acp] <=> H2O + (2E)-Dodecenoyl-[acp] (rxn05331; conditional)
  requires: 3-hydroxyacyl-[acyl-carrier-protein] dehydratase, FabA form (EC 4.2.1.59) OR 3-hydroxyacyl-[acyl-carrier-protein] dehydratase, FabZ form (EC 4.2.1.59)
R-3-hydroxypalmitoyl-acyl-carrierprotein- <=> H2O + (2E)-Hexadecenoyl-[acp] (rxn05332; conditional)
  requires: 3-hydroxyacyl-[acyl-carrier-protein] dehydratase, FabA form (EC 4.2.1.59) OR 3-hydroxyacyl-[acyl-carrier-protein] dehydratase, FabZ form (EC 4.2.1.59)
(R)-3-Hydroxydecanoyl-[acyl-carrier protein] <=> H2O + H+ + (2E)-Decenoyl-[acp] (rxn05333; conditional)
  requires: 3-hydroxyacyl-[acyl-carrier-protein] dehydratase, FabA form (EC 4.2.1.59) OR 3-hydroxyacyl-[acyl-carrier-protein] dehydratase, FabZ form (EC 4.2.1.59)
(R)-3-Hydroxyoctanoyl-[acyl-carrier protein] <=> H2O + (2E)-Octenoyl-[acp] (rxn05334; conditional)
  requires: 3-hydroxyacyl-[acyl-carrier-protein] dehydratase, FabA form (EC 4.2.1.59) OR 3-hydroxyacyl-[acyl-carrier-protein] dehydratase, FabZ form (EC 4.2.1.59)
HMA <=> H2O + (2E)-Tetradecenoyl-[acp] (rxn05335; conditional)
  requires: 3-hydroxyacyl-[acyl-carrier-protein] dehydratase, FabA form (EC 4.2.1.59) OR 3-hydroxyacyl-[acyl-carrier-protein] dehydratase, FabZ form (EC 4.2.1.59)
NADP + R-3-hydroxypalmitoyl-acyl-carrierprotein- <=> NADPH + 3-oxohexadecanoyl-acp (rxn05336; conditional)
  requires: 3-oxoacyl-[acyl-carrier protein] reductase (EC 1.1.1.100) OR 3-oxoacyl-[acyl-carrier protein] reductase (EC 1.1.1.100), FadG OR 3-oxoacyl-[ACP] reductase (EC 1.1.1.100) FadG2, NOT involved in fatty acid synthesis OR 3-oxoacyl-[ACP] reductase (EC 1.1.1.100) OR 3-oxoacyl-[acyl-carrier-protein] reductase of FASI (EC 1.1.1.100) OR 3-oxoacyl reductase (EC 1.1.1.100)
NADP + D-3-Hydroxyhexanoyl-[acp] <=> NADPH + 3-Oxohexanoyl-[acp] (rxn05337; conditional)
  requires: 3-oxoacyl-[acyl-carrier protein] reductase (EC 1.1.1.100) OR 3-oxoacyl-[acyl-carrier protein] reductase (EC 1.1.1.100), FadG OR 3-oxoacyl-[ACP] reductase (EC 1.1.1.100) FadG2, NOT involved in fatty acid synthesis OR 3-oxoacyl-[ACP] reductase (EC 1.1.1.100) OR 3-oxoacyl-[acyl-carrier-protein] reductase of FASI (EC 1.1.1.100) OR 3-oxoacyl reductase (EC 1.1.1.100)
NADP + (R)-3-Hydroxydecanoyl-[acyl-carrier protein] <=> NADPH + H+ + 3-oxodecanoyl-acp (rxn05338; conditional)
  requires: 3-oxoacyl-[acyl-carrier protein] reductase (EC 1.1.1.100) OR 3-oxoacyl-[acyl-carrier protein] reductase (EC 1.1.1.100), FadG OR 3-oxoacyl-[ACP] reductase (EC 1.1.1.100) FadG2, NOT involved in fatty acid synthesis OR 3-oxoacyl-[ACP] reductase (EC 1.1.1.100) OR 3-oxoacyl-[acyl-carrier-protein] reductase of FASI (EC 1.1.1.100) OR 3-oxoacyl reductase (EC 1.1.1.100)
NADP + (R)-3-Hydroxybutanoyl-[acyl-carrier protein] <=> NADPH + Acetoacetyl-ACP (rxn05339; conditional)
  requires: 3-oxoacyl-[acyl-carrier protein] reductase (EC 1.1.1.100) OR 3-oxoacyl-[acyl-carrier protein] reductase (EC 1.1.1.100), FadG OR 3-oxoacyl-[ACP] reductase (EC 1.1.1.100) FadG2, NOT involved in fatty acid synthesis OR 3-oxoacyl-[ACP] reductase (EC 1.1.1.100) OR 3-oxoacyl-[acyl-carrier-protein] reductase of FASI (EC 1.1.1.100) OR 3-oxoacyl reductase (EC 1.1.1.100)
NADP + D-3-Hydroxydodecanoyl-[acp] <=> NADPH + 3-oxododecanoyl-acp (rxn05340; conditional)
  requires: 3-oxoacyl-[acyl-carrier protein] reductase (EC 1.1.1.100) OR 3-oxoacyl-[acyl-carrier protein] reductase (EC 1.1.1.100), FadG OR 3-oxoacyl-[ACP] reductase (EC 1.1.1.100) OR 3-oxoacyl-[acyl-carrier-protein] reductase of FASI (EC 1.1.1.100) OR 3-oxoacyl reductase (EC 1.1.1.100)
NADP + (R)-3-Hydroxyoctanoyl-[acyl-carrier protein] <=> NADPH + H+ + 3-oxooctanoyl-acp (rxn05341; conditional)
  requires: 3-oxoacyl-[acyl-carrier protein] reductase (EC 1.1.1.100) OR 3-oxoacyl-[acyl-carrier protein] reductase (EC 1.1.1.100), FadG OR 3-oxoacyl-[ACP] reductase (EC 1.1.1.100) FadG2, NOT involved in fatty acid synthesis OR 3-oxoacyl-[ACP] reductase (EC 1.1.1.100) OR 3-oxoacyl-[acyl-carrier-protein] reductase of FASI (EC 1.1.1.100) OR 3-oxoacyl reductase (EC 1.1.1.100)
NADP + HMA <=> NADPH + 3-oxotetradecanoyl-acp (rxn05342; conditional)
  requires: 3-oxoacyl-[acyl-carrier protein] reductase (EC 1.1.1.100) OR 3-oxoacyl-[acyl-carrier protein] reductase (EC 1.1.1.100), FadG OR 3-oxoacyl-[ACP] reductase (EC 1.1.1.100) OR 3-oxoacyl-[acyl-carrier-protein] reductase of FASI (EC 1.1.1.100) OR 3-oxoacyl reductase (EC 1.1.1.100)
Acetyl-CoA + ACP <=> CoA + Acetyl-ACP (rxn05349; conditional)
  requires: Acyl carrier protein OR [Acyl-carrier-protein] acetyl transferase of FASI (EC 2.3.1.38)
Malonyl-acyl-carrierprotein- + Acetyl-ACP => CO2 + Acetoacetyl-ACP + ACP (rxn05347; conditional)
  requires: (3-oxoacyl-[acyl-carrier-protein] synthase, KASII (EC 2.3.1.41) AND 3-oxoacyl-[acyl-carrier-protein] synthase, KASIII (EC 2.3.1.41)) OR 3-oxoacyl-[acyl-carrier-protein] synthase, KASI (EC 2.3.1.41) OR FIG138576: 3-oxoacyl-[ACP] synthase (EC 2.3.1.41) OR 3-oxoacyl-[acyl-carrier-protein] synthase of FASI (EC 2.3.1.41) OR 3-oxoacyl-[acyl-carrier-protein] synthase II (EC 2.3.1.41) OR 3-oxoacyl-[acyl-carrier-protein] synthase, KASII (EC 2.3.1.179) OR 3-oxoacyl-(acyl carrier protein) synthase (EC 2.3.1.41) OR 3-oxoacyl-[ACP] synthase (EC 2.3.1.41) FabV like OR 3-oxoacyl-[ACP] synthase
NADPH + 2 H+ + (2E)-Tetradecenoyl-[acp] => NADP + Myristoyl-ACP (rxn05351; conditional)
  requires: Enoyl-[acyl-carrier-protein] reductase [NADPH] (EC 1.3.1.10) OR Enoyl-[acyl-carrier-protein] reductase [NADPH, Si-specific] (EC 1.3.1.10) OR Enoyl-[acyl-carrier-protein] reductase [NADPH] (EC 1.3.1.104), FabL
NADPH + H+ + (2E)-Octenoyl-[acp] => NADP + Octanoyl-ACP (rxn05352; conditional)
  requires: Enoyl-[acyl-carrier-protein] reductase [NADPH] (EC 1.3.1.10) OR Enoyl-[acyl-carrier-protein] reductase [NADPH, Si-specific] (EC 1.3.1.10) OR Enoyl-[acyl-carrier-protein] reductase [NADPH] (EC 1.3.1.104), FabL
NADPH + 2 H+ + But-2-enoyl-[acyl-carrier protein] => NADP + Butyryl-ACP (rxn05353; conditional)
  requires: Enoyl-[acyl-carrier-protein] reductase [NADPH] (EC 1.3.1.10) OR Enoyl-[acyl-carrier-protein] reductase [NADPH, Si-specific] (EC 1.3.1.10) OR Enoyl-[acyl-carrier-protein] reductase [NADPH] (EC 1.3.1.104), FabL
NADPH + H+ + (2E)-Hexadecenoyl-[acp] => NADP + hexadecanoyl-acp (rxn05354; conditional)
  requires: Enoyl-[acyl-carrier-protein] reductase [NADPH] (EC 1.3.1.10) OR Enoyl-[acyl-carrier-protein] reductase [NADPH, Si-specific] (EC 1.3.1.10)
NADPH + 2 H+ + (2E)-Dodecenoyl-[acp] => NADP + Dodecanoyl-ACP (rxn05355; conditional)
  requires: Enoyl-[acyl-carrier-protein] reductase [NADPH] (EC 1.3.1.10) OR Enoyl-[acyl-carrier-protein] reductase [NADPH, Si-specific] (EC 1.3.1.10) OR Enoyl-[acyl-carrier-protein] reductase [NADPH] (EC 1.3.1.104), FabL
NADPH + 2 H+ + (2E)-Decenoyl-[acp] => NADP + Decanoyl-ACP (rxn05356; conditional)
  requires: Enoyl-[acyl-carrier-protein] reductase [NADPH] (EC 1.3.1.10) OR Enoyl-[acyl-carrier-protein] reductase [NADPH, Si-specific] (EC 1.3.1.10) OR Enoyl-[acyl-carrier-protein] reductase [NADPH] (EC 1.3.1.104), FabL
NADPH + H+ + (2E)-Hexenoyl-[acp] => NADP + Hexanoyl-ACP (rxn05357; conditional)
  requires: Enoyl-[acyl-carrier-protein] reductase [NADPH] (EC 1.3.1.10) OR Enoyl-[acyl-carrier-protein] reductase [NADPH, Si-specific] (EC 1.3.1.10) OR Enoyl-[acyl-carrier-protein] reductase [NADPH] (EC 1.3.1.104), FabL
CoA + H+ + hexadecanoyl-acp <=> Palmitoyl-CoA + ACP (rxn05458; conditional)
  requires: Malonyl CoA-acyl carrier protein transacylase (EC 2.3.1.39)
H+ + Malonyl-CoA + ACP <=> CoA + Malonyl-acyl-carrierprotein- (rxn05465; conditional)
  requires: Malonyl CoA-acyl carrier protein transacylase (EC 2.3.1.39) AND Acyl carrier protein
Octanoyl-ACP + Malonyl-acyl-carrierprotein- => CO2 + 3-oxodecanoyl-acp + ACP (rxn05343; conditional)
  requires: (3-oxoacyl-[acyl-carrier-protein] synthase, KASII (EC 2.3.1.41) AND 3-oxoacyl-[acyl-carrier-protein] synthase, KASIII (EC 2.3.1.41)) OR 3-oxoacyl-[acyl-carrier-protein] synthase, KASI (EC 2.3.1.41) OR 3-oxoacyl-[acyl-carrier-protein] synthase of FASI (EC 2.3.1.41) OR 3-oxoacyl-[acyl-carrier-protein] synthase II (EC 2.3.1.41) OR 3-oxoacyl-[acyl-carrier-protein] synthase, KASII (EC 2.3.1.179) OR 3-oxoacyl-(acyl carrier protein) synthase (EC 2.3.1.41) OR 3-oxoacyl-[ACP] synthase (EC 2.3.1.41) FabV like OR 3-oxoacyl-[ACP] synthase
H2O + hexadecanoyl-acp => Palmitate + ACP (rxn06033; conditional)
  requires: Acyl-ACP thioesterase OR Acyl-acyl carrier protein thioesterase (EC 3.1.2.14)
H2O + Octadecenoyl-ACP => Oleate + ACP (rxn06251; conditional)
H2O + Dodecanoyl-ACP => H+ + ddca + ACP (rxn06556; conditional)
  requires: Acyl-ACP thioesterase
NADPH + H+ + 3-Oxostearoyl-[acp] <=> NADP + 3-Hydroxystearoyl-[acp] (rxn07577; conditional)
3-Hydroxystearoyl-[acp] <=> H2O + (2E)-Octadecenoyl-[acp] (rxn07578; conditional)
NADH + H+ + (2E)-Octadecenoyl-[acp] <=> NAD + Stearoyl-[acyl-carrier protein] (rxn07579; conditional)
H2O + Decanoyl-ACP => H+ + Decanoate + ACP (rxn08433; conditional)
  requires: Acyl-ACP thioesterase
H2O + Myristoyl-ACP => H+ + Myristic acid + ACP (rxn08434; conditional)
H2O + Octanoyl-ACP => H+ + octanoate + ACP (rxn08438; conditional)
  requires: Acyl-ACP thioesterase
H2O + Octadecanoyl-ACP => ocdca + ACP (rxn09456; conditional)
Myristoyl-ACP + Malonyl-acyl-carrierprotein- => CO2 + 3-oxohexadecanoyl-acp + ACP (rxn05344; conditional)
  requires: (3-oxoacyl-[acyl-carrier-protein] synthase, KASII (EC 2.3.1.41) AND 3-oxoacyl-[acyl-carrier-protein] synthase, KASIII (EC 2.3.1.41)) OR 3-oxoacyl-[acyl-carrier-protein] synthase, KASI (EC 2.3.1.41) OR FIG138576: 3-oxoacyl-[ACP] synthase (EC 2.3.1.41) OR 3-oxoacyl-[acyl-carrier-protein] synthase of FASI (EC 2.3.1.41) OR 3-oxoacyl-[acyl-carrier-protein] synthase II (EC 2.3.1.41) OR 3-oxoacyl-[acyl-carrier-protein] synthase, KASII (EC 2.3.1.179) OR 3-oxoacyl-(acyl carrier protein) synthase (EC 2.3.1.41) OR 3-oxoacyl-[ACP] synthase (EC 2.3.1.41) FabV like OR 3-oxoacyl-[ACP] synthase
Dodecanoyl-ACP + Malonyl-acyl-carrierprotein- => CO2 + 3-oxotetradecanoyl-acp + ACP (rxn05345; conditional)
  requires: (3-oxoacyl-[acyl-carrier-protein] synthase, KASII (EC 2.3.1.41) AND 3-oxoacyl-[acyl-carrier-protein] synthase, KASIII (EC 2.3.1.41)) OR 3-oxoacyl-[acyl-carrier-protein] synthase, KASI (EC 2.3.1.41) OR 3-oxoacyl-[acyl-carrier-protein] synthase of FASI (EC 2.3.1.41) OR 3-oxoacyl-[acyl-carrier-protein] synthase II (EC 2.3.1.41) OR 3-oxoacyl-[acyl-carrier-protein] synthase, KASII (EC 2.3.1.179) OR 3-oxoacyl-(acyl carrier protein) synthase (EC 2.3.1.41) OR 3-oxoacyl-[ACP] synthase (EC 2.3.1.41) FabV like OR 3-oxoacyl-[ACP] synthase
Butyryl-ACP + Malonyl-acyl-carrierprotein- => CO2 + 3-Oxohexanoyl-[acp] + ACP (rxn05346; conditional)
  requires: (3-oxoacyl-[acyl-carrier-protein] synthase, KASII (EC 2.3.1.41) AND 3-oxoacyl-[acyl-carrier-protein] synthase, KASIII (EC 2.3.1.41)) OR 3-oxoacyl-[acyl-carrier-protein] synthase, KASI (EC 2.3.1.41) OR FIG138576: 3-oxoacyl-[ACP] synthase (EC 2.3.1.41) OR 3-oxoacyl-[acyl-carrier-protein] synthase of FASI (EC 2.3.1.41) OR 3-oxoacyl-[acyl-carrier-protein] synthase II (EC 2.3.1.41) OR 3-oxoacyl-[acyl-carrier-protein] synthase, KASII (EC 2.3.1.179) OR 3-oxoacyl-(acyl carrier protein) synthase (EC 2.3.1.41) OR 3-oxoacyl-[ACP] synthase (EC 2.3.1.41) FabV like OR 3-oxoacyl-[ACP] synthase OR 3-oxoacyl-(acyl-carrier-protein) synthase II OR 3-oxoacyl-(acyl-carrier-protein) synthase
Decanoyl-ACP + Malonyl-acyl-carrierprotein- => CO2 + 3-oxododecanoyl-acp + ACP (rxn05348; conditional)
  requires: (3-oxoacyl-[acyl-carrier-protein] synthase, KASII (EC 2.3.1.41) AND 3-oxoacyl-[acyl-carrier-protein] synthase, KASIII (EC 2.3.1.41)) OR 3-oxoacyl-[acyl-carrier-protein] synthase, KASI (EC 2.3.1.41) OR 3-oxoacyl-[acyl-carrier-protein] synthase of FASI (EC 2.3.1.41) OR 3-oxoacyl-[acyl-carrier-protein] synthase II (EC 2.3.1.41) OR 3-oxoacyl-[acyl-carrier-protein] synthase, KASII (EC 2.3.1.179) OR 3-oxoacyl-(acyl carrier protein) synthase (EC 2.3.1.41) OR 3-oxoacyl-[ACP] synthase (EC 2.3.1.41) FabV like OR 3-oxoacyl-[ACP] synthase
H+ + Hexanoyl-ACP + Malonyl-acyl-carrierprotein- => CO2 + 3-oxooctanoyl-acp + ACP (rxn05350; conditional)
  requires: (3-oxoacyl-[acyl-carrier-protein] synthase, KASII (EC 2.3.1.41) AND 3-oxoacyl-[acyl-carrier-protein] synthase, KASIII (EC 2.3.1.41)) OR 3-oxoacyl-[acyl-carrier-protein] synthase, KASI (EC 2.3.1.41) OR FIG138576: 3-oxoacyl-[ACP] synthase (EC 2.3.1.41) OR 3-oxoacyl-[acyl-carrier-protein] synthase of FASI (EC 2.3.1.41) OR 3-oxoacyl-[acyl-carrier-protein] synthase II (EC 2.3.1.41) OR 3-oxoacyl-[acyl-carrier-protein] synthase, KASII (EC 2.3.1.179) OR 3-oxoacyl-(acyl carrier protein) synthase (EC 2.3.1.41) OR 3-oxoacyl-[ACP] synthase (EC 2.3.1.41) FabV like OR 3-oxoacyl-[ACP] synthase OR 3-oxoacyl-(acyl-carrier-protein) synthase II OR 3-oxoacyl-(acyl-carrier-protein) synthase
Acetyl-CoA + Malonyl-acyl-carrierprotein- => CoA + CO2 + Acetoacetyl-ACP (rxn08766; gapfilling)
  requires: 3-oxoacyl-[acyl-carrier-protein] synthase, KASIII (EC 2.3.1.180)